Taz1p (UniProt N1NWI7) (part 3 of 35)

Organism: Saccharomyces cerevisiae S288C

Reactions:
2-MLCL(16:0/16:0/16:0/0:0) => CL(10:0/14:1(11Z)/18:1(9Z)/18:1(9Z))
2-MLCL(16:0/16:0/16:0/0:0) => CL(10:0/14:1(11Z)/18:1(9Z)/20:0)
2-MLCL(16:0/16:0/16:0/0:0) => CL(10:0/14:1(11Z)/18:1(9Z)/20:1(11Z))
2-MLCL(16:0/16:0/16:0/0:0) => CL(10:0/14:1(11Z)/18:1(9Z)/22:0)
2-MLCL(16:0/16:0/16:0/0:0) => CL(10:0/14:1(11Z)/18:1(9Z)/24:0)
2-MLCL(16:0/16:0/16:0/0:0) => CL(10:0/14:1(11Z)/18:1(9Z)/24:1(9Z))
2-MLCL(16:0/16:0/16:0/0:0) => CL(10:0/14:1(11Z)/18:1(9Z)/26:1(11Z))
2-MLCL(16:0/16:0/16:0/0:0) => CL(10:0/14:1(11Z)/18:1(9Z)/28:0)
2-MLCL(16:0/16:0/16:0/0:0) => CL(10:0/14:1(11Z)/18:1(9Z)/28:1(11Z))
2-MLCL(16:0/16:0/16:0/0:0) => CL(10:0/14:1(11Z)/18:1(9Z)/28:1(9Z))
2-MLCL(16:0/16:0/16:0/0:0) => CL(10:0/14:1(11Z)/18:1(9Z)/30:0)
2-MLCL(16:0/16:0/16:0/0:0) => CL(10:0/14:1(11Z)/20:0/20:0)
2-MLCL(16:0/16:0/16:0/0:0) => CL(10:0/14:1(11Z)/20:0/20:1(11Z))
2-MLCL(16:0/16:0/16:0/0:0) => CL(10:0/14:1(11Z)/20:0/20:1(13Z))
2-MLCL(16:0/16:0/16:0/0:0) => CL(10:0/14:1(11Z)/20:0/22:0)
2-MLCL(16:0/16:0/16:0/0:0) => CL(10:0/14:1(11Z)/20:0/22:1(11Z))
2-MLCL(16:0/16:0/16:0/0:0) => CL(10:0/14:1(11Z)/20:0/22:1(9Z))
2-MLCL(16:0/16:0/16:0/0:0) => CL(10:0/14:1(11Z)/20:0/24:0)
2-MLCL(16:0/16:0/16:0/0:0) => CL(10:0/14:1(11Z)/20:0/24:1(11Z))
2-MLCL(16:0/16:0/16:0/0:0) => CL(10:0/14:1(11Z)/20:0/24:1(9Z))
2-MLCL(16:0/16:0/16:0/0:0) => CL(10:0/14:1(11Z)/20:0/26:0)
2-MLCL(16:0/16:0/16:0/0:0) => CL(10:0/14:1(11Z)/20:0/26:1(11Z))
2-MLCL(16:0/16:0/16:0/0:0) => CL(10:0/14:1(11Z)/20:0/26:1(9Z))
2-MLCL(16:0/16:0/16:0/0:0) => CL(10:0/14:1(11Z)/20:0/28:0)
2-MLCL(16:0/16:0/16:0/0:0) => CL(10:0/14:1(11Z)/20:0/28:1(11Z))
2-MLCL(16:0/16:0/16:0/0:0) => CL(10:0/14:1(11Z)/20:0/28:1(9Z))
2-MLCL(16:0/16:0/16:0/0:0) => CL(10:0/14:1(11Z)/20:1(11Z)/20:1(11Z))
2-MLCL(16:0/16:0/16:0/0:0) => CL(10:0/14:1(11Z)/20:1(11Z)/22:1(9Z))
2-MLCL(16:0/16:0/16:0/0:0) => CL(10:0/14:1(11Z)/20:1(11Z)/24:1(11Z))
2-MLCL(16:0/16:0/16:0/0:0) => CL(10:0/14:1(11Z)/20:1(11Z)/24:1(9Z))
2-MLCL(16:0/16:0/16:0/0:0) => CL(10:0/14:1(11Z)/20:1(11Z)/26:1(11Z))
2-MLCL(16:0/16:0/16:0/0:0) => CL(10:0/14:1(11Z)/20:1(11Z)/26:1(9Z))
2-MLCL(16:0/16:0/16:0/0:0) => CL(10:0/14:1(11Z)/20:1(11Z)/28:0)
2-MLCL(16:0/16:0/16:0/0:0) => CL(10:0/14:1(11Z)/20:1(11Z)/28:1(11Z))
2-MLCL(16:0/16:0/16:0/0:0) => CL(10:0/14:1(11Z)/20:1(11Z)/28:1(9Z))
2-MLCL(16:0/16:0/16:0/0:0) => CL(10:0/14:1(11Z)/20:1(13Z)/20:1(13Z))
2-MLCL(16:0/16:0/16:0/0:0) => CL(10:0/14:1(11Z)/20:1(13Z)/22:0)
2-MLCL(16:0/16:0/16:0/0:0) => CL(10:0/14:1(11Z)/20:1(13Z)/22:1(11Z))
2-MLCL(16:0/16:0/16:0/0:0) => CL(10:0/14:1(11Z)/20:1(13Z)/24:0)
2-MLCL(16:0/16:0/16:0/0:0) => CL(10:0/14:1(11Z)/20:1(13Z)/24:1(11Z))
2-MLCL(16:0/16:0/16:0/0:0) => CL(10:0/14:1(11Z)/20:1(13Z)/24:1(9Z))
2-MLCL(16:0/16:0/16:0/0:0) => CL(10:0/14:1(11Z)/20:1(13Z)/26:0)
2-MLCL(16:0/16:0/16:0/0:0) => CL(10:0/14:1(11Z)/20:1(13Z)/26:1(11Z))
2-MLCL(16:0/16:0/16:0/0:0) => CL(10:0/14:1(11Z)/20:1(13Z)/26:1(9Z))
2-MLCL(16:0/16:0/16:0/0:0) => CL(10:0/14:1(11Z)/20:1(13Z)/28:0)
2-MLCL(16:0/16:0/16:0/0:0) => CL(10:0/14:1(11Z)/20:1(13Z)/28:1(11Z))
2-MLCL(16:0/16:0/16:0/0:0) => CL(10:0/14:1(11Z)/20:1(13Z)/28:1(9Z))
2-MLCL(16:0/16:0/16:0/0:0) => CL(10:0/14:1(11Z)/22:0/22:0)
2-MLCL(16:0/16:0/16:0/0:0) => CL(10:0/14:1(11Z)/22:0/22:1(11Z))
2-MLCL(16:0/16:0/16:0/0:0) => CL(10:0/14:1(11Z)/22:0/22:1(9Z))
2-MLCL(16:0/16:0/16:0/0:0) => CL(10:0/14:1(11Z)/22:0/24:0)
2-MLCL(16:0/16:0/16:0/0:0) => CL(10:0/14:1(11Z)/22:0/24:1(11Z))
2-MLCL(16:0/16:0/16:0/0:0) => CL(10:0/14:1(11Z)/22:0/24:1(9Z))
2-MLCL(16:0/16:0/16:0/0:0) => CL(10:0/14:1(11Z)/22:0/26:0)
2-MLCL(16:0/16:0/16:0/0:0) => CL(10:0/14:1(11Z)/22:0/26:1(11Z))
2-MLCL(16:0/16:0/16:0/0:0) => CL(10:0/14:1(11Z)/22:0/26:1(9Z))
2-MLCL(16:0/16:0/16:0/0:0) => CL(10:0/14:1(11Z)/22:1(11Z)/22:1(11Z))
2-MLCL(16:0/16:0/16:0/0:0) => CL(10:0/14:1(11Z)/22:1(11Z)/22:1(9Z))
2-MLCL(16:0/16:0/16:0/0:0) => CL(10:0/14:1(11Z)/22:1(11Z)/24:0)
2-MLCL(16:0/16:0/16:0/0:0) => CL(10:0/14:1(11Z)/22:1(11Z)/24:1(11Z))
2-MLCL(16:0/16:0/16:0/0:0) => CL(10:0/14:1(11Z)/22:1(11Z)/24:1(9Z))
2-MLCL(16:0/16:0/16:0/0:0) => CL(10:0/14:1(11Z)/22:1(11Z)/26:0)
2-MLCL(16:0/16:0/16:0/0:0) => CL(10:0/14:1(11Z)/22:1(11Z)/26:1(11Z))
2-MLCL(16:0/16:0/16:0/0:0) => CL(10:0/14:1(11Z)/22:1(11Z)/26:1(9Z))
2-MLCL(16:0/16:0/16:0/0:0) => CL(10:0/14:1(11Z)/22:1(9Z)/22:1(9Z))
2-MLCL(16:0/16:0/16:0/0:0) => CL(10:0/14:1(11Z)/22:1(9Z)/24:0)
2-MLCL(16:0/16:0/16:0/0:0) => CL(10:0/14:1(11Z)/22:1(9Z)/24:1(11Z))
2-MLCL(16:0/16:0/16:0/0:0) => CL(10:0/14:1(11Z)/22:1(9Z)/26:0)
2-MLCL(16:0/16:0/16:0/0:0) => CL(10:0/14:1(11Z)/22:1(9Z)/26:1(11Z))
2-MLCL(16:0/16:0/16:0/0:0) => CL(10:0/14:1(11Z)/22:1(9Z)/26:1(9Z))
2-MLCL(16:0/16:0/16:0/0:0) => CL(10:0/14:1(11Z)/23:1(11Z)/25:0)
2-MLCL(16:0/16:0/16:0/0:0) => CL(10:0/14:1(11Z)/23:1(9Z)/23:1(11Z))
2-MLCL(16:0/16:0/16:0/0:0) => CL(10:0/14:1(11Z)/23:1(9Z)/23:1(9Z))
2-MLCL(16:0/16:0/16:0/0:0) => CL(10:0/14:1(11Z)/23:1(9Z)/25:0)
2-MLCL(16:0/16:0/16:0/0:0) => CL(10:0/14:1(11Z)/23:1(9Z)/25:1(9Z))
2-MLCL(16:0/16:0/16:0/0:0) => CL(10:0/14:1(11Z)/24:1(11Z)/24:0)
2-MLCL(16:0/16:0/16:0/0:0) => CL(10:0/14:1(11Z)/24:1(11Z)/24:1(11Z))
2-MLCL(16:0/16:0/16:0/0:0) => CL(10:0/14:1(11Z)/24:1(11Z)/24:1(9Z))
2-MLCL(16:0/16:0/16:0/0:0) => CL(10:0/14:1(11Z)/24:1(9Z)/24:0)
2-MLCL(16:0/16:0/16:0/0:0) => CL(10:0/14:1(11Z)/24:1(9Z)/24:1(11Z))
2-MLCL(16:0/16:0/16:0/0:0) => CL(10:0/14:1(11Z)/24:1(9Z)/24:1(9Z))
2-MLCL(16:0/16:0/16:0/0:0) => CL(10:0/14:1(9Z)/14:1(11Z)/22:0)
2-MLCL(16:0/16:0/16:0/0:0) => CL(10:0/14:1(9Z)/14:1(11Z)/22:1(9Z))
2-MLCL(16:0/16:0/16:0/0:0) => CL(10:0/14:1(9Z)/14:1(11Z)/24:1(9Z))
2-MLCL(16:0/16:0/16:0/0:0) => CL(10:0/14:1(9Z)/14:1(11Z)/26:0)
2-MLCL(16:0/16:0/16:0/0:0) => CL(10:0/14:1(9Z)/14:1(11Z)/26:1(11Z))
2-MLCL(16:0/16:0/16:0/0:0) => CL(10:0/14:1(9Z)/14:1(11Z)/26:1(9Z))
2-MLCL(16:0/16:0/16:0/0:0) => CL(10:0/14:1(9Z)/14:1(11Z)/28:0)
2-MLCL(16:0/16:0/16:0/0:0) => CL(10:0/14:1(9Z)/14:1(11Z)/30:0)
2-MLCL(16:0/16:0/16:0/0:0) => CL(10:0/14:1(9Z)/14:1(9Z)/22:0)
2-MLCL(16:0/16:0/16:0/0:0) => CL(10:0/14:1(9Z)/14:1(9Z)/22:1(11Z))
2-MLCL(16:0/16:0/16:0/0:0) => CL(10:0/14:1(9Z)/14:1(9Z)/22:1(9Z))
2-MLCL(16:0/16:0/16:0/0:0) => CL(10:0/14:1(9Z)/14:1(9Z)/24:1(11Z))
2-MLCL(16:0/16:0/16:0/0:0) => CL(10:0/14:1(9Z)/14:1(9Z)/24:1(9Z))
2-MLCL(16:0/16:0/16:0/0:0) => CL(10:0/14:1(9Z)/14:1(9Z)/26:1(11Z))
2-MLCL(16:0/16:0/16:0/0:0) => CL(10:0/14:1(9Z)/14:1(9Z)/28:0)
2-MLCL(16:0/16:0/16:0/0:0) => CL(10:0/14:1(9Z)/14:1(9Z)/28:1(9Z))
2-MLCL(16:0/16:0/16:0/0:0) => CL(10:0/14:1(9Z)/14:1(9Z)/30:0)
2-MLCL(16:0/16:0/16:0/0:0) => CL(10:0/14:1(9Z)/15:0/23:1(11Z))
2-MLCL(16:0/16:0/16:0/0:0) => CL(10:0/14:1(9Z)/15:0/23:1(9Z))
2-MLCL(16:0/16:0/16:0/0:0) => CL(10:0/14:1(9Z)/15:0/25:0)
2-MLCL(16:0/16:0/16:0/0:0) => CL(10:0/14:1(9Z)/15:0/25:1(11Z))
2-MLCL(16:0/16:0/16:0/0:0) => CL(10:0/14:1(9Z)/15:0/25:1(9Z))
2-MLCL(16:0/16:0/16:0/0:0) => CL(10:0/14:1(9Z)/15:0/27:0)
2-MLCL(16:0/16:0/16:0/0:0) => CL(10:0/14:1(9Z)/15:0/27:1(11Z))
2-MLCL(16:0/16:0/16:0/0:0) => CL(10:0/14:1(9Z)/15:0/27:1(9Z))
2-MLCL(16:0/16:0/16:0/0:0) => CL(10:0/14:1(9Z)/15:0/29:0)
2-MLCL(16:0/16:0/16:0/0:0) => CL(10:0/14:1(9Z)/15:1(11Z)/23:1(11Z))
2-MLCL(16:0/16:0/16:0/0:0) => CL(10:0/14:1(9Z)/15:1(11Z)/23:1(9Z))
2-MLCL(16:0/16:0/16:0/0:0) => CL(10:0/14:1(9Z)/15:1(11Z)/25:0)
2-MLCL(16:0/16:0/16:0/0:0) => CL(10:0/14:1(9Z)/15:1(11Z)/25:1(11Z))
2-MLCL(16:0/16:0/16:0/0:0) => CL(10:0/14:1(9Z)/15:1(11Z)/25:1(9Z))
2-MLCL(16:0/16:0/16:0/0:0) => CL(10:0/14:1(9Z)/15:1(11Z)/27:0)
2-MLCL(16:0/16:0/16:0/0:0) => CL(10:0/14:1(9Z)/15:1(11Z)/27:1(11Z))
2-MLCL(16:0/16:0/16:0/0:0) => CL(10:0/14:1(9Z)/15:1(11Z)/27:1(9Z))
2-MLCL(16:0/16:0/16:0/0:0) => CL(10:0/14:1(9Z)/15:1(11Z)/29:0)
2-MLCL(16:0/16:0/16:0/0:0) => CL(10:0/14:1(9Z)/15:1(9Z)/23:1(11Z))
2-MLCL(16:0/16:0/16:0/0:0) => CL(10:0/14:1(9Z)/15:1(9Z)/23:1(9Z))
2-MLCL(16:0/16:0/16:0/0:0) => CL(10:0/14:1(9Z)/15:1(9Z)/25:0)
2-MLCL(16:0/16:0/16:0/0:0) => CL(10:0/14:1(9Z)/15:1(9Z)/25:1(11Z))
2-MLCL(16:0/16:0/16:0/0:0) => CL(10:0/14:1(9Z)/15:1(9Z)/25:1(9Z))
2-MLCL(10:0/14:1(9Z)/16:1(9Z)/0:0) => CL(10:0/14:1(9Z)/16:1(9Z)/28:1(9Z))
2-MLCL(10:0/14:1(9Z)/16:1(9Z)/0:0) => CL(10:0/14:1(9Z)/16:1(9Z)/30:0)
2-MLCL(10:0/14:1(9Z)/18:0/0:0) => CL(10:0/14:1(9Z)/18:0/18:0)
2-MLCL(10:0/14:1(9Z)/18:0/0:0) => CL(10:0/14:1(9Z)/18:0/18:1(11Z))
2-MLCL(10:0/14:1(9Z)/18:0/0:0) => CL(10:0/14:1(9Z)/18:0/18:1(9Z))
2-MLCL(10:0/14:1(9Z)/18:0/0:0) => CL(10:0/14:1(9Z)/18:0/20:0)
2-MLCL(10:0/14:1(9Z)/18:0/0:0) => CL(10:0/14:1(9Z)/18:0/20:1(11Z))
2-MLCL(10:0/14:1(9Z)/18:0/0:0) => CL(10:0/14:1(9Z)/18:0/20:1(13Z))
2-MLCL(10:0/14:1(9Z)/18:0/0:0) => CL(10:0/14:1(9Z)/18:0/22:0)
2-MLCL(10:0/14:1(9Z)/18:0/0:0) => CL(10:0/14:1(9Z)/18:0/22:1(11Z))
2-MLCL(10:0/14:1(9Z)/18:0/0:0) => CL(10:0/14:1(9Z)/18:0/22:1(9Z))
2-MLCL(10:0/14:1(9Z)/18:0/0:0) => CL(10:0/14:1(9Z)/18:0/24:0)
2-MLCL(10:0/14:1(9Z)/18:0/0:0) => CL(10:0/14:1(9Z)/18:0/24:1(11Z))
2-MLCL(10:0/14:1(9Z)/18:0/0:0) => CL(10:0/14:1(9Z)/18:0/26:0)
2-MLCL(10:0/14:1(9Z)/18:0/0:0) => CL(10:0/14:1(9Z)/18:0/26:1(11Z))
2-MLCL(10:0/14:1(9Z)/18:0/0:0) => CL(10:0/14:1(9Z)/18:0/26:1(9Z))
2-MLCL(10:0/14:1(9Z)/18:0/0:0) => CL(10:0/14:1(9Z)/18:0/28:0)
2-MLCL(10:0/14:1(9Z)/18:0/0:0) => CL(10:0/14:1(9Z)/18:0/28:1(11Z))
2-MLCL(10:0/14:1(9Z)/18:0/0:0) => CL(10:0/14:1(9Z)/18:0/28:1(9Z))
2-MLCL(10:0/14:1(9Z)/18:0/0:0) => CL(10:0/14:1(9Z)/18:0/30:0)
2-MLCL(16:0/16:0/16:0/0:0) => CL(10:0/14:1(9Z)/18:1(11Z)/18:1(11Z))
2-MLCL(16:0/16:0/16:0/0:0) => CL(10:0/14:1(9Z)/18:1(11Z)/18:1(9Z))
2-MLCL(16:0/16:0/16:0/0:0) => CL(10:0/14:1(9Z)/18:1(11Z)/20:1(11Z))
2-MLCL(10:0/14:1(9Z)/20:1(11Z)/0:0) => CL(10:0/14:1(9Z)/20:1(11Z)/22:1(11Z))
2-MLCL(10:0/14:1(9Z)/20:1(11Z)/0:0) => CL(10:0/14:1(9Z)/20:1(11Z)/22:1(9Z))
2-MLCL(10:0/14:1(9Z)/20:1(11Z)/0:0) => CL(10:0/14:1(9Z)/20:1(11Z)/24:0)
2-MLCL(10:0/14:1(9Z)/20:1(11Z)/0:0) => CL(10:0/14:1(9Z)/20:1(11Z)/24:1(11Z))
2-MLCL(10:0/14:1(9Z)/20:1(11Z)/0:0) => CL(10:0/14:1(9Z)/20:1(11Z)/24:1(9Z))
2-MLCL(10:0/14:1(9Z)/20:1(11Z)/0:0) => CL(10:0/14:1(9Z)/20:1(11Z)/26:0)
2-MLCL(10:0/14:1(9Z)/20:1(11Z)/0:0) => CL(10:0/14:1(9Z)/20:1(11Z)/26:1(11Z))
2-MLCL(10:0/14:1(9Z)/20:1(11Z)/0:0) => CL(10:0/14:1(9Z)/20:1(11Z)/26:1(9Z))
2-MLCL(10:0/14:1(9Z)/20:1(11Z)/0:0) => CL(10:0/14:1(9Z)/20:1(11Z)/28:0)
2-MLCL(10:0/14:1(9Z)/20:1(11Z)/0:0) => CL(10:0/14:1(9Z)/20:1(11Z)/28:1(11Z))
2-MLCL(10:0/14:1(9Z)/20:1(11Z)/0:0) => CL(10:0/14:1(9Z)/20:1(11Z)/28:1(9Z))
2-MLCL(16:0/16:0/16:0/0:0) => CL(10:0/14:1(9Z)/20:1(13Z)/20:1(11Z))
2-MLCL(16:0/16:0/16:0/0:0) => CL(10:0/14:1(9Z)/20:1(13Z)/20:1(13Z))
2-MLCL(16:0/16:0/16:0/0:0) => CL(10:0/14:1(9Z)/20:1(13Z)/22:0)
2-MLCL(16:0/16:0/16:0/0:0) => CL(10:0/14:1(9Z)/20:1(13Z)/22:1(11Z))
2-MLCL(16:0/16:0/16:0/0:0) => CL(10:0/14:1(9Z)/20:1(13Z)/22:1(9Z))
2-MLCL(16:0/16:0/16:0/0:0) => CL(10:0/14:1(9Z)/20:1(13Z)/24:0)
2-MLCL(16:0/16:0/16:0/0:0) => CL(10:0/14:1(9Z)/20:1(13Z)/24:1(11Z))
2-MLCL(16:0/16:0/16:0/0:0) => CL(10:0/14:1(9Z)/20:1(13Z)/24:1(9Z))
2-MLCL(16:0/16:0/16:0/0:0) => CL(10:0/14:1(9Z)/20:1(13Z)/26:0)
2-MLCL(16:0/16:0/16:0/0:0) => CL(10:0/14:1(9Z)/20:1(13Z)/26:1(11Z))
2-MLCL(16:0/16:0/16:0/0:0) => CL(10:0/14:1(9Z)/20:1(13Z)/26:1(9Z))
2-MLCL(16:0/16:0/16:0/0:0) => CL(10:0/14:1(9Z)/20:1(13Z)/28:0)
2-MLCL(16:0/16:0/16:0/0:0) => CL(10:0/14:1(9Z)/20:1(13Z)/28:1(11Z))
2-MLCL(16:0/16:0/16:0/0:0) => CL(10:0/14:1(9Z)/20:1(13Z)/28:1(9Z))
2-MLCL(10:0/14:1(9Z)/22:0/0:0) => CL(10:0/14:1(9Z)/22:0/22:0)
2-MLCL(10:0/14:1(9Z)/22:0/0:0) => CL(10:0/14:1(9Z)/22:0/22:1(11Z))
2-MLCL(10:0/14:1(9Z)/22:0/0:0) => CL(10:0/14:1(9Z)/22:0/22:1(9Z))
2-MLCL(10:0/14:1(9Z)/22:0/0:0) => CL(10:0/14:1(9Z)/22:0/24:0)
2-MLCL(10:0/14:1(9Z)/22:0/0:0) => CL(10:0/14:1(9Z)/22:0/24:1(11Z))
2-MLCL(10:0/14:1(9Z)/22:0/0:0) => CL(10:0/14:1(9Z)/22:0/24:1(9Z))
2-MLCL(10:0/14:1(9Z)/22:0/0:0) => CL(10:0/14:1(9Z)/22:0/26:0)
2-MLCL(10:0/14:1(9Z)/22:0/0:0) => CL(10:0/14:1(9Z)/22:0/26:1(11Z))
2-MLCL(10:0/14:1(9Z)/22:0/0:0) => CL(10:0/14:1(9Z)/22:0/26:1(9Z))
2-MLCL(16:0/16:0/16:0/0:0) => CL(10:0/14:1(9Z)/22:1(11Z)/22:1(11Z))
2-MLCL(16:0/16:0/16:0/0:0) => CL(10:0/14:1(9Z)/22:1(11Z)/22:1(9Z))
2-MLCL(16:0/16:0/16:0/0:0) => CL(10:0/14:1(9Z)/22:1(11Z)/24:0)
2-MLCL(16:0/16:0/16:0/0:0) => CL(10:0/14:1(9Z)/22:1(11Z)/24:1(11Z))
2-MLCL(16:0/16:0/16:0/0:0) => CL(10:0/14:1(9Z)/22:1(11Z)/24:1(9Z))
2-MLCL(16:0/16:0/16:0/0:0) => CL(10:0/14:1(9Z)/22:1(11Z)/26:0)
2-MLCL(16:0/16:0/16:0/0:0) => CL(10:0/14:1(9Z)/22:1(11Z)/26:1(11Z))
2-MLCL(16:0/16:0/16:0/0:0) => CL(10:0/14:1(9Z)/22:1(11Z)/26:1(9Z))
2-MLCL(16:0/16:0/16:0/0:0) => CL(10:0/14:1(9Z)/22:1(9Z)/22:1(11Z))
2-MLCL(16:0/16:0/16:0/0:0) => CL(10:0/14:1(9Z)/22:1(9Z)/22:1(9Z))
2-MLCL(16:0/16:0/16:0/0:0) => CL(10:0/14:1(9Z)/22:1(9Z)/24:0)
2-MLCL(16:0/16:0/16:0/0:0) => CL(10:0/14:1(9Z)/22:1(9Z)/24:1(11Z))
2-MLCL(16:0/16:0/16:0/0:0) => CL(10:0/14:1(9Z)/22:1(9Z)/24:1(9Z))
2-MLCL(16:0/16:0/16:0/0:0) => CL(10:0/14:1(9Z)/22:1(9Z)/26:0)
2-MLCL(16:0/16:0/16:0/0:0) => CL(10:0/14:1(9Z)/22:1(9Z)/26:1(11Z))
2-MLCL(16:0/16:0/16:0/0:0) => CL(10:0/14:1(9Z)/22:1(9Z)/26:1(9Z))
2-MLCL(16:0/16:0/16:0/0:0) => CL(10:0/14:1(9Z)/23:1(11Z)/23:1(11Z))
2-MLCL(16:0/16:0/16:0/0:0) => CL(10:0/14:1(9Z)/23:1(11Z)/23:1(9Z))
2-MLCL(16:0/16:0/16:0/0:0) => CL(10:0/14:1(9Z)/23:1(11Z)/25:0)
2-MLCL(16:0/16:0/16:0/0:0) => CL(10:0/14:1(9Z)/23:1(11Z)/25:1(11Z))
2-MLCL(16:0/16:0/16:0/0:0) => CL(10:0/14:1(9Z)/23:1(11Z)/25:1(9Z))
2-MLCL(16:0/16:0/16:0/0:0) => CL(10:0/14:1(9Z)/23:1(9Z)/23:1(11Z))
2-MLCL(16:0/16:0/16:0/0:0) => CL(10:0/14:1(9Z)/23:1(9Z)/23:1(9Z))
2-MLCL(16:0/16:0/16:0/0:0) => CL(10:0/14:1(9Z)/23:1(9Z)/25:0)
2-MLCL(16:0/16:0/16:0/0:0) => CL(10:0/14:1(9Z)/23:1(9Z)/25:1(11Z))
2-MLCL(16:0/16:0/16:0/0:0) => CL(10:0/14:1(9Z)/23:1(9Z)/25:1(9Z))
2-MLCL(16:0/16:0/16:0/0:0) => CL(10:0/14:1(9Z)/24:0/24:0)
2-MLCL(16:0/16:0/16:0/0:0) => CL(10:0/14:1(9Z)/24:1(11Z)/24:0)
2-MLCL(16:0/16:0/16:0/0:0) => CL(10:0/14:1(9Z)/24:1(11Z)/24:1(11Z))
2-MLCL(16:0/16:0/16:0/0:0) => CL(10:0/14:1(9Z)/24:1(11Z)/24:1(9Z))
2-MLCL(16:0/16:0/16:0/0:0) => CL(10:0/14:1(9Z)/24:1(9Z)/24:0)
2-MLCL(16:0/16:0/16:0/0:0) => CL(10:0/14:1(9Z)/24:1(9Z)/24:1(11Z))
2-MLCL(16:0/16:0/16:0/0:0) => CL(10:0/14:1(9Z)/24:1(9Z)/24:1(9Z))
2-MLCL(15:0/15:0/18:0/0:0) => CL(10:0/15:0/15:0/18:0)
2-MLCL(15:0/15:0/20:0/0:0) => CL(10:0/15:0/15:0/20:0)
2-MLCL(10:0/15:0/15:0/0:0) => CL(10:0/15:0/15:0/20:1(11Z))
2-MLCL(10:0/15:0/15:0/0:0) => CL(10:0/15:0/15:0/20:1(13Z))
2-MLCL(15:0/15:0/22:0/0:0) => CL(10:0/15:0/15:0/22:0)
2-MLCL(10:0/15:0/15:0/0:0) => CL(10:0/15:0/15:0/22:1(11Z))
2-MLCL(10:0/15:0/15:0/0:0) => CL(10:0/15:0/15:0/22:1(9Z))
2-MLCL(15:0/15:0/24:0/0:0) => CL(10:0/15:0/15:0/24:0)
2-MLCL(10:0/15:0/15:0/0:0) => CL(10:0/15:0/15:0/24:1(11Z))
2-MLCL(10:0/15:0/15:0/0:0) => CL(10:0/15:0/15:0/24:1(9Z))
2-MLCL(15:0/15:0/26:0/0:0) => CL(10:0/15:0/15:0/26:0)
2-MLCL(10:0/15:0/15:0/0:0) => CL(10:0/15:0/15:0/26:1(11Z))
2-MLCL(10:0/15:0/15:0/0:0) => CL(10:0/15:0/15:0/26:1(9Z))
2-MLCL(10:0/15:0/15:0/0:0) => CL(10:0/15:0/15:0/28:0)
2-MLCL(10:0/15:0/15:0/0:0) => CL(10:0/15:0/15:0/28:1(11Z))
2-MLCL(10:0/15:0/15:0/0:0) => CL(10:0/15:0/15:0/28:1(9Z))
2-MLCL(10:0/15:0/15:0/0:0) => CL(10:0/15:0/15:0/30:0)
2-MLCL(16:0/16:0/16:0/0:0) => CL(10:0/15:0/15:1(11Z)/20:0)
2-MLCL(16:0/16:0/16:0/0:0) => CL(10:0/15:0/15:1(11Z)/20:1(11Z))
2-MLCL(16:0/16:0/16:0/0:0) => CL(10:0/15:0/15:1(11Z)/20:1(13Z))
2-MLCL(16:0/16:0/16:0/0:0) => CL(10:0/15:0/15:1(11Z)/22:0)
2-MLCL(16:0/16:0/16:0/0:0) => CL(10:0/15:0/15:1(11Z)/22:1(11Z))
2-MLCL(16:0/16:0/16:0/0:0) => CL(10:0/15:0/15:1(11Z)/22:1(9Z))
2-MLCL(16:0/16:0/16:0/0:0) => CL(10:0/15:0/15:1(11Z)/24:0)
2-MLCL(16:0/16:0/16:0/0:0) => CL(10:0/15:0/15:1(11Z)/24:1(11Z))
2-MLCL(16:0/16:0/16:0/0:0) => CL(10:0/15:0/15:1(11Z)/24:1(9Z))
2-MLCL(16:0/16:0/16:0/0:0) => CL(10:0/15:0/15:1(11Z)/26:0)
2-MLCL(16:0/16:0/16:0/0:0) => CL(10:0/15:0/15:1(11Z)/26:1(11Z))
2-MLCL(16:0/16:0/16:0/0:0) => CL(10:0/15:0/15:1(11Z)/26:1(9Z))
2-MLCL(16:0/16:0/16:0/0:0) => CL(10:0/15:0/15:1(11Z)/28:0)
2-MLCL(16:0/16:0/16:0/0:0) => CL(10:0/15:0/15:1(11Z)/28:1(11Z))
2-MLCL(16:0/16:0/16:0/0:0) => CL(10:0/15:0/15:1(11Z)/28:1(9Z))
2-MLCL(16:0/16:0/16:0/0:0) => CL(10:0/15:0/15:1(11Z)/30:0)
2-MLCL(10:0/15:0/15:1(9Z)/0:0) => CL(10:0/15:0/15:1(9Z)/20:0)
2-MLCL(10:0/15:0/15:1(9Z)/0:0) => CL(10:0/15:0/15:1(9Z)/20:1(11Z))
2-MLCL(10:0/15:0/15:1(9Z)/0:0) => CL(10:0/15:0/15:1(9Z)/20:1(13Z))
2-MLCL(10:0/15:0/15:1(9Z)/0:0) => CL(10:0/15:0/15:1(9Z)/22:0)
2-MLCL(10:0/15:0/15:1(9Z)/0:0) => CL(10:0/15:0/15:1(9Z)/22:1(11Z))
2-MLCL(10:0/15:0/15:1(9Z)/0:0) => CL(10:0/15:0/15:1(9Z)/22:1(9Z))
2-MLCL(10:0/15:0/15:1(9Z)/0:0) => CL(10:0/15:0/15:1(9Z)/24:0)
2-MLCL(10:0/15:0/15:1(9Z)/0:0) => CL(10:0/15:0/15:1(9Z)/24:1(11Z))
2-MLCL(10:0/15:0/15:1(9Z)/0:0) => CL(10:0/15:0/15:1(9Z)/24:1(9Z))
2-MLCL(10:0/15:0/15:1(9Z)/0:0) => CL(10:0/15:0/15:1(9Z)/26:0)
2-MLCL(10:0/15:0/15:1(9Z)/0:0) => CL(10:0/15:0/15:1(9Z)/26:1(11Z))
2-MLCL(10:0/15:0/15:1(9Z)/0:0) => CL(10:0/15:0/15:1(9Z)/26:1(9Z))
2-MLCL(10:0/15:0/15:1(9Z)/0:0) => CL(10:0/15:0/15:1(9Z)/28:0)
2-MLCL(10:0/15:0/15:1(9Z)/0:0) => CL(10:0/15:0/15:1(9Z)/28:1(11Z))
2-MLCL(10:0/15:0/15:1(9Z)/0:0) => CL(10:0/15:0/15:1(9Z)/28:1(9Z))
2-MLCL(10:0/15:0/15:1(9Z)/0:0) => CL(10:0/15:0/15:1(9Z)/30:0)
2-MLCL(16:0/16:0/16:0/0:0) => CL(10:0/15:0/16:0/23:1(11Z))
2-MLCL(16:0/16:0/16:0/0:0) => CL(10:0/15:0/16:0/23:1(9Z))
2-MLCL(15:0/16:0/25:0/0:0) => CL(10:0/15:0/16:0/25:0)
2-MLCL(16:0/16:0/16:0/0:0) => CL(10:0/15:0/16:0/25:1(11Z))
2-MLCL(16:0/16:0/16:0/0:0) => CL(10:0/15:0/16:0/25:1(9Z))
2-MLCL(16:0/16:0/16:0/0:0) => CL(10:0/15:0/16:0/27:0)
2-MLCL(16:0/16:0/16:0/0:0) => CL(10:0/15:0/16:0/27:1(11Z))
2-MLCL(16:0/16:0/16:0/0:0) => CL(10:0/15:0/16:0/27:1(9Z))
2-MLCL(16:0/16:0/16:0/0:0) => CL(10:0/15:0/16:0/29:0)
2-MLCL(16:0/16:0/16:0/0:0) => CL(10:0/15:0/16:1(11Z)/23:1(11Z))
2-MLCL(16:0/16:0/16:0/0:0) => CL(10:0/15:0/16:1(11Z)/25:0)
2-MLCL(16:0/16:0/16:0/0:0) => CL(10:0/15:0/16:1(11Z)/25:1(11Z))
2-MLCL(16:0/16:0/16:0/0:0) => CL(10:0/15:0/16:1(11Z)/25:1(9Z))
2-MLCL(16:0/16:0/16:0/0:0) => CL(10:0/15:0/16:1(11Z)/27:1(11Z))
2-MLCL(16:0/16:0/16:0/0:0) => CL(10:0/15:0/16:1(11Z)/27:1(9Z))
2-MLCL(16:0/16:0/16:0/0:0) => CL(10:0/15:0/16:1(11Z)/29:0)
2-MLCL(16:0/16:0/16:0/0:0) => CL(10:0/15:0/16:1(9Z)/23:1(11Z))
2-MLCL(16:0/16:0/16:0/0:0) => CL(10:0/15:0/16:1(9Z)/23:1(9Z))
2-MLCL(16:0/16:0/16:0/0:0) => CL(10:0/15:0/16:1(9Z)/25:0)
2-MLCL(16:0/16:0/16:0/0:0) => CL(10:0/15:0/16:1(9Z)/25:1(11Z))
2-MLCL(16:0/16:0/16:0/0:0) => CL(10:0/15:0/16:1(9Z)/25:1(9Z))
2-MLCL(16:0/16:0/16:0/0:0) => CL(10:0/15:0/16:1(9Z)/27:0)
2-MLCL(16:0/16:0/16:0/0:0) => CL(10:0/15:0/16:1(9Z)/27:1(11Z))
2-MLCL(16:0/16:0/16:0/0:0) => CL(10:0/15:0/16:1(9Z)/27:1(9Z))
2-MLCL(16:0/16:0/16:0/0:0) => CL(10:0/15:0/16:1(9Z)/29:0)
2-MLCL(10:0/15:0/18:0/0:0) => CL(10:0/15:0/18:0/23:1(11Z))
2-MLCL(10:0/15:0/18:0/0:0) => CL(10:0/15:0/18:0/23:1(9Z))
2-MLCL(10:0/15:0/18:0/0:0) => CL(10:0/15:0/18:0/25:0)
2-MLCL(10:0/15:0/18:0/0:0) => CL(10:0/15:0/18:0/25:1(11Z))
2-MLCL(10:0/15:0/18:0/0:0) => CL(10:0/15:0/18:0/25:1(9Z))
2-MLCL(10:0/15:0/18:0/0:0) => CL(10:0/15:0/18:0/27:0)
2-MLCL(10:0/15:0/18:0/0:0) => CL(10:0/15:0/18:0/27:1(11Z))
2-MLCL(10:0/15:0/18:0/0:0) => CL(10:0/15:0/18:0/27:1(9Z))
2-MLCL(10:0/15:0/18:0/0:0) => CL(10:0/15:0/18:0/29:0)
2-MLCL(16:0/16:0/16:0/0:0) => CL(10:0/15:0/18:1(11Z)/23:1(11Z))
2-MLCL(16:0/16:0/16:0/0:0) => CL(10:0/15:0/18:1(11Z)/23:1(9Z))
2-MLCL(16:0/16:0/16:0/0:0) => CL(10:0/15:0/18:1(11Z)/25:0)
2-MLCL(16:0/16:0/16:0/0:0) => CL(10:0/15:0/18:1(11Z)/25:1(11Z))
2-MLCL(16:0/16:0/16:0/0:0) => CL(10:0/15:0/18:1(11Z)/25:1(9Z))
2-MLCL(16:0/16:0/16:0/0:0) => CL(10:0/15:0/18:1(11Z)/27:0)
2-MLCL(16:0/16:0/16:0/0:0) => CL(10:0/15:0/18:1(11Z)/27:1(11Z))
2-MLCL(16:0/16:0/16:0/0:0) => CL(10:0/15:0/18:1(11Z)/27:1(9Z))
2-MLCL(16:0/16:0/16:0/0:0) => CL(10:0/15:0/18:1(11Z)/29:0)
2-MLCL(10:0/15:0/18:1(9Z)/0:0) => CL(10:0/15:0/18:1(9Z)/23:1(11Z))
2-MLCL(10:0/15:0/18:1(9Z)/0:0) => CL(10:0/15:0/18:1(9Z)/23:1(9Z))
2-MLCL(10:0/15:0/18:1(9Z)/0:0) => CL(10:0/15:0/18:1(9Z)/25:0)
2-MLCL(10:0/15:0/18:1(9Z)/0:0) => CL(10:0/15:0/18:1(9Z)/25:1(11Z))
2-MLCL(10:0/15:0/18:1(9Z)/0:0) => CL(10:0/15:0/18:1(9Z)/25:1(9Z))
2-MLCL(10:0/15:0/18:1(9Z)/0:0) => CL(10:0/15:0/18:1(9Z)/27:0)
2-MLCL(10:0/15:0/18:1(9Z)/0:0) => CL(10:0/15:0/18:1(9Z)/27:1(11Z))
2-MLCL(10:0/15:0/18:1(9Z)/0:0) => CL(10:0/15:0/18:1(9Z)/27:1(9Z))
2-MLCL(10:0/15:0/18:1(9Z)/0:0) => CL(10:0/15:0/18:1(9Z)/29:0)
2-MLCL(10:0/15:0/20:0/0:0) => CL(10:0/15:0/20:0/23:1(11Z))
2-MLCL(10:0/15:0/20:0/0:0) => CL(10:0/15:0/20:0/23:1(9Z))
2-MLCL(10:0/15:0/20:0/0:0) => CL(10:0/15:0/20:0/25:0)
2-MLCL(10:0/15:0/20:0/0:0) => CL(10:0/15:0/20:0/25:1(11Z))
2-MLCL(10:0/15:0/20:0/0:0) => CL(10:0/15:0/20:0/25:1(9Z))
2-MLCL(10:0/15:0/20:0/0:0) => CL(10:0/15:0/20:0/27:0)
2-MLCL(10:0/15:0/20:0/0:0) => CL(10:0/15:0/20:0/27:1(11Z))
2-MLCL(10:0/15:0/20:1(11Z)/0:0) => CL(10:0/15:0/20:1(11Z)/23:1(11Z))
2-MLCL(10:0/15:0/20:1(11Z)/0:0) => CL(10:0/15:0/20:1(11Z)/23:1(9Z))
2-MLCL(10:0/15:0/20:1(11Z)/0:0) => CL(10:0/15:0/20:1(11Z)/25:0)
2-MLCL(10:0/15:0/20:1(11Z)/0:0) => CL(10:0/15:0/20:1(11Z)/25:1(11Z))
2-MLCL(10:0/15:0/20:1(11Z)/0:0) => CL(10:0/15:0/20:1(11Z)/27:0)
2-MLCL(10:0/15:0/20:1(11Z)/0:0) => CL(10:0/15:0/20:1(11Z)/27:1(11Z))
2-MLCL(10:0/15:0/20:1(11Z)/0:0) => CL(10:0/15:0/20:1(11Z)/27:1(9Z))
2-MLCL(16:0/16:0/16:0/0:0) => CL(10:0/15:0/20:1(13Z)/23:1(11Z))
2-MLCL(16:0/16:0/16:0/0:0) => CL(10:0/15:0/20:1(13Z)/23:1(9Z))
2-MLCL(16:0/16:0/16:0/0:0) => CL(10:0/15:0/20:1(13Z)/25:0)
2-MLCL(16:0/16:0/16:0/0:0) => CL(10:0/15:0/20:1(13Z)/25:1(11Z))
2-MLCL(16:0/16:0/16:0/0:0) => CL(10:0/15:0/20:1(13Z)/27:0)
2-MLCL(16:0/16:0/16:0/0:0) => CL(10:0/15:0/20:1(13Z)/27:1(11Z))
2-MLCL(16:0/16:0/16:0/0:0) => CL(10:0/15:0/20:1(13Z)/27:1(9Z))
2-MLCL(10:0/15:0/22:0/0:0) => CL(10:0/15:0/22:0/23:1(11Z))
2-MLCL(10:0/15:0/22:0/0:0) => CL(10:0/15:0/22:0/23:1(9Z))
2-MLCL(10:0/15:0/22:0/0:0) => CL(10:0/15:0/22:0/25:0)
2-MLCL(10:0/15:0/22:0/0:0) => CL(10:0/15:0/22:0/25:1(11Z))
2-MLCL(10:0/15:0/22:0/0:0) => CL(10:0/15:0/22:0/25:1(9Z))
2-MLCL(16:0/16:0/16:0/0:0) => CL(10:0/15:0/22:1(11Z)/23:1(11Z))
2-MLCL(16:0/16:0/16:0/0:0) => CL(10:0/15:0/22:1(11Z)/23:1(9Z))
2-MLCL(16:0/16:0/16:0/0:0) => CL(10:0/15:0/22:1(11Z)/25:0)
2-MLCL(16:0/16:0/16:0/0:0) => CL(10:0/15:0/22:1(11Z)/25:1(11Z))
2-MLCL(16:0/16:0/16:0/0:0) => CL(10:0/15:0/22:1(11Z)/25:1(9Z))
2-MLCL(16:0/16:0/16:0/0:0) => CL(10:0/15:0/22:1(9Z)/23:1(11Z))
2-MLCL(16:0/16:0/16:0/0:0) => CL(10:0/15:0/22:1(9Z)/23:1(9Z))
2-MLCL(16:0/16:0/16:0/0:0) => CL(10:0/15:0/22:1(9Z)/25:0)
2-MLCL(16:0/16:0/16:0/0:0) => CL(10:0/15:0/22:1(9Z)/25:1(11Z))
2-MLCL(16:0/16:0/16:0/0:0) => CL(10:0/15:0/22:1(9Z)/25:1(9Z))
2-MLCL(16:0/16:0/16:0/0:0) => CL(10:0/15:0/23:1(11Z)/24:0)
2-MLCL(16:0/16:0/16:0/0:0) => CL(10:0/15:0/23:1(11Z)/24:1(11Z))
2-MLCL(16:0/16:0/16:0/0:0) => CL(10:0/15:0/23:1(11Z)/24:1(9Z))
2-MLCL(16:0/16:0/16:0/0:0) => CL(10:0/15:0/23:1(9Z)/24:0)
2-MLCL(16:0/16:0/16:0/0:0) => CL(10:0/15:0/23:1(9Z)/24:1(11Z))
2-MLCL(16:0/16:0/16:0/0:0) => CL(10:0/15:0/23:1(9Z)/24:1(9Z))
2-MLCL(16:0/16:0/16:0/0:0) => CL(10:0/15:1(11Z)/15:1(11Z)/20:0)
2-MLCL(16:0/16:0/16:0/0:0) => CL(10:0/15:1(11Z)/15:1(11Z)/20:1(11Z))
2-MLCL(16:0/16:0/16:0/0:0) => CL(10:0/15:1(11Z)/15:1(11Z)/20:1(13Z))
2-MLCL(16:0/16:0/16:0/0:0) => CL(10:0/15:1(11Z)/15:1(11Z)/22:0)
2-MLCL(16:0/16:0/16:0/0:0) => CL(10:0/15:1(11Z)/15:1(11Z)/22:1(11Z))
2-MLCL(16:0/16:0/16:0/0:0) => CL(10:0/15:1(11Z)/15:1(11Z)/22:1(9Z))
2-MLCL(16:0/16:0/16:0/0:0) => CL(10:0/15:1(11Z)/15:1(11Z)/24:0)
2-MLCL(16:0/16:0/16:0/0:0) => CL(10:0/15:1(11Z)/15:1(11Z)/24:1(11Z))
2-MLCL(16:0/16:0/16:0/0:0) => CL(10:0/15:1(11Z)/15:1(11Z)/24:1(9Z))
2-MLCL(16:0/16:0/16:0/0:0) => CL(10:0/15:1(11Z)/15:1(11Z)/26:0)
2-MLCL(16:0/16:0/16:0/0:0) => CL(10:0/15:1(11Z)/15:1(11Z)/26:1(11Z))
2-MLCL(16:0/16:0/16:0/0:0) => CL(10:0/15:1(11Z)/15:1(11Z)/26:1(9Z))
2-MLCL(16:0/16:0/16:0/0:0) => CL(10:0/15:1(11Z)/15:1(11Z)/28:0)
2-MLCL(16:0/16:0/16:0/0:0) => CL(10:0/15:1(11Z)/15:1(11Z)/28:1(11Z))
2-MLCL(16:0/16:0/16:0/0:0) => CL(10:0/15:1(11Z)/15:1(11Z)/28:1(9Z))
2-MLCL(16:0/16:0/16:0/0:0) => CL(10:0/15:1(11Z)/15:1(11Z)/30:0)
2-MLCL(16:0/16:0/16:0/0:0) => CL(10:0/15:1(11Z)/15:1(9Z)/20:0)
2-MLCL(16:0/16:0/16:0/0:0) => CL(10:0/15:1(11Z)/15:1(9Z)/20:1(11Z))
2-MLCL(16:0/16:0/16:0/0:0) => CL(10:0/15:1(11Z)/15:1(9Z)/20:1(13Z))
2-MLCL(16:0/16:0/16:0/0:0) => CL(10:0/15:1(11Z)/15:1(9Z)/22:0)
2-MLCL(16:0/16:0/16:0/0:0) => CL(10:0/15:1(11Z)/15:1(9Z)/22:1(11Z))